Pathway: 7-cyano-7-deazaguanine biosynthesis
Organism: Helicobacter pylori (strain DSM 105292 / G27)

Class: Purine metabolism

Member: 7-cyano-7-deazaguanine synthase, gene queC (HPG27_600), UniProt B5Z711, EC 6.3.4.20
  7-carboxy-7-carbaguanine + NH4(+) + 2 ATP => 7-cyano-7-carbaguanine + 2 AMP + 2 diphosphate + 2 H(+) [RHEA:27982]
  7-carboxy-7-carbaguanine + ATP + H(+) => 7-carboxyadenylyl-7-carbaguanine + diphosphate [RHEA:85175]
  7-carboxyadenylyl-7-carbaguanine + NH4(+) => 7-amido-7-carbaguanine + AMP + 2 H(+) [RHEA:85179]
  7-amido-7-carbaguanine + ATP => 7-iminomethyladenylyl-7-carbaguanine + diphosphate [RHEA:85183]
  7-iminomethyladenylyl-7-carbaguanine => 7-cyano-7-carbaguanine + AMP + H(+) [RHEA:85187]
  Cofactors: Zn(2+)
  Evidence for the pathway: by sequence model
